acetate fermentation (BRENDA pathway; reactions matched in BKMS-react)

1. pyruvate + CoA + NADP+ = acetyl-CoA + CO2 + NADPH + H+
   enzyme: pyruvate dehydrogenase (NADP+) (EC 1.2.1.51)
   note: natural substrates
   ids: KEGG R00210; MetaCyc PYRUVATE-DEHYDROGENASE-NADP+-RXN; BRENDA BR29410
2. pyruvate + CoA + oxidized ferredoxin = acetyl-CoA + CO2 + reduced ferredoxin + 2 H+
   enzyme: pyruvate synthase (EC 1.2.7.1); 2-oxoacid oxidoreductase (ferredoxin) (EC 1.2.7.11); 3-methyl-2-oxobutanoate dehydrogenase (ferredoxin) (EC 1.2.7.7)
   note: natural substrates, generic, protein
   ids: KEGG R01196; MetaCyc PYRUFLAVREDUCT-RXN; BRENDA BR29433
3. pyruvate + ubiquinone + H2O = acetate + CO2 + ubiquinol
   enzyme: pyruvate dehydrogenase (quinone) (EC 1.2.5.1) [Escherichia coli K-12 poxB]
   note: previously called pyruvate:ferricytochrome-b1 oxidoreductase (ec 1.2.2.2)   ubiquinol is re-oxidized by ferricytochrome in respiratory chain; natural substrates
   ids: KEGG R03145; MetaCyc RXN-11496; BRENDA BR49235
4. acetaldehyde + NADP+ + H2O = acetate + NADPH + H+
   enzyme:  (EC 1.2.1); aminobutyraldehyde dehydrogenase (EC 1.2.1.19) [Homo sapiens ALDH1A1, ALDH9A1, ALDH2; Mus musculus Aldh1a1, Aldh9a1, Aldh2; Escherichia coli K-12 patD, puuC; Arabidopsis thaliana ALDH10A8, ALDH10A9]; succinate-semialdehyde dehydrogenase (NAD+) (EC 1.2.1.24) [Homo sapiens ALDH2, ALDH5A1; Mus musculus Aldh2, Aldh5a1; Escherichia coli K-12 puuC; Arabidopsis thaliana ALDH5F1]; 2,5-dioxovalerate dehydrogenase (EC 1.2.1.26) [Bacillus subtilis subsp. subtilis str. 168 gucD]; aldehyde dehydrogenase (NAD+) (EC 1.2.1.3) [Homo sapiens ALDH1A1, ALDH1B1, ALDH3A2, ALDH3B2, ALDH7A1, ALDH9A1, ALDH2; Mus musculus Aldh1a1, Aldh1a7, Aldh1b1, Aldh3a2, Aldh3b2, Aldh3b3, Aldh7a1, Aldh9a1, Aldh2; Saccharomyces cerevisiae S288C ALD2, ALD3, HFD1; Arabidopsis thaliana ALDH22A1, ALDH2B4, ALDH2B7, ALDH2C4, ALDH3F1, ALDH3H1, ALDH3I1, ALDH7B4; Bacillus subtilis subsp. subtilis str. 168 ywdH, aldX, dhaS, aldY]; retinal dehydrogenase (EC 1.2.1.36) [Homo sapiens ALDH1A1, ALDH1A2, ALDH1A3, ALDH1B1, ALDH2; Mus musculus Aldh1a1, Aldh1a2, Aldh1a3, Aldh1b1, Aldh2]; phenylacetaldehyde dehydrogenase (EC 1.2.1.39) [Escherichia coli K-12 feaB]; aldehyde dehydrogenase (NADP+) (EC 1.2.1.4) [Saccharomyces cerevisiae S288C ALD5, ALD6; Escherichia coli K-12 aldB]; aldehyde dehydrogenase [NAD(P)+] (EC 1.2.1.5) [Homo sapiens ALDH3A1, ALDH3B1; Mus musculus Aldh3a1, Aldh3b1; Saccharomyces cerevisiae S288C ALD4]; betaine-aldehyde dehydrogenase (EC 1.2.1.8) [Homo sapiens ALDH7A1; Mus musculus Aldh7a1; Escherichia coli K-12 betA, betB; Arabidopsis thaliana ALDH10A8, ALDH10A9; Bacillus subtilis subsp. subtilis str. 168 gbsA]; L-glutamate gamma-semialdehyde dehydrogenase (EC 1.2.1.88) [Homo sapiens ALDH4A1; Mus musculus Aldh4a1; Saccharomyces cerevisiae S288C PUT2; Escherichia coli K-12 putA; Arabidopsis thaliana ALDH12A1; Bacillus subtilis subsp. subtilis str. 168 putC, rocA]
   note: NAD+ (ec 1.2.1.5, see R00710); natural substrates
   ids: KEGG R00711; MetaCyc RXN0-3962; SABIO-RK 541; BRENDA BS231682
5. acetyl-CoA + H2O = CoA + acetate
   enzyme: acetyl-CoA hydrolase (EC 3.1.2.1) [Homo sapiens ACOT12, ACOT8, ACAA2; Mus musculus Acot12, Acot8, Acaa2; Saccharomyces cerevisiae S288C ACH1, EAT1]; (S)-methylmalonyl-CoA hydrolase (EC 3.1.2.17); ADP-dependent short-chain-acyl-CoA hydrolase (EC 3.1.2.18); palmitoyl-CoA hydrolase (EC 3.1.2.2) [Homo sapiens ACOT11, ACOT13, ACOT1, ACOT2, ACOT4, ACOT8, ACOT9, BAAT, ACOT7, MBLAC2, PLA2G6, PPT1; Mus musculus Acot11, Acot13, Acot1, Acot2, Acot3, Acot5, Acot8, Acot9, Baat, Acot7, Mblac2, Pla2g6; Saccharomyces cerevisiae S288C TES1; Escherichia coli K-12 tesA; Arabidopsis thaliana ACH2]; acyl-CoA hydrolase (EC 3.1.2.20) [Saccharomyces cerevisiae S288C ATF1; Escherichia coli K-12 tesB, yigI; Arabidopsis thaliana CNTE1, ACH2]; 4-hydroxybenzoyl-CoA thioesterase (EC 3.1.2.23); phenylacetyl-CoA hydrolase (EC 3.1.2.25); fluoroacetyl-CoA thioesterase (EC 3.1.2.29); acetyl-CoA C-acyltransferase (EC 2.3.1.16) [Homo sapiens HADHB, SCP2, ACAA1, ACAA2; Mus musculus Hadhb, Scp2, Acaa1a, Acaa1b, Acaa2; Saccharomyces cerevisiae S288C POT1; Escherichia coli K-12 fadA, fadI; Arabidopsis thaliana KAT1, PED1, KAT5; Bacillus subtilis subsp. subtilis str. 168 fadA]; carboxymethylproline synthase (EC 2.3.1.226); homoserine O-acetyltransferase (EC 2.3.1.31) [Saccharomyces cerevisiae S288C MET2; Bacillus subtilis subsp. subtilis str. 168 metAA]; hydroxymethylglutaryl-CoA synthase (EC 2.3.3.10) [Homo sapiens HMGCS1, HMGCS2; Mus musculus Hmgcs1, Hmgcs2; Saccharomyces cerevisiae S288C ERG13; Arabidopsis thaliana HMGS]; 2-isopropylmalate synthase (EC 2.3.3.13) [Saccharomyces cerevisiae S288C LEU4, LEU9; Escherichia coli K-12 leuA; Arabidopsis thaliana IPMS1, IPMS2; Bacillus subtilis subsp. subtilis str. 168 leuA]
   note: natural substrates
   ids: KEGG R00227; MetaCyc ACETYL-COA-HYDROLASE-RXN; SABIO-RK 171; BRENDA BR11726
6. acetyl-CoA + phosphate = CoA + acetyl phosphate
   enzyme: phosphate butyryltransferase (EC 2.3.1.19) [Bacillus subtilis subsp. subtilis str. 168 yqiS]; phosphate propanoyltransferase (EC 2.3.1.222); phosphate acetyltransferase (EC 2.3.1.8) [Escherichia coli K-12 eutD, pta; Bacillus subtilis subsp. subtilis str. 168 pta]
   note: natural substrates
   ids: KEGG R00230; MetaCyc PHOSACETYLTRANS-RXN; SABIO-RK 72; BRENDA BR44082
7. ATP + acetate = ADP + acetyl phosphate
   enzyme: acetate kinase (EC 2.7.2.1) [Escherichia coli K-12 ackA, eutP, eutQ; Bacillus subtilis subsp. subtilis str. 168 ackA]; propionate kinase (EC 2.7.2.15) [Escherichia coli K-12 tdcD]; carbamate kinase (EC 2.7.2.2) [Escherichia coli K-12 allK]; phosphoribosylglycinamide formyltransferase 1 (EC 2.1.2.2) [Homo sapiens GART; Mus musculus Gart; Saccharomyces cerevisiae S288C ADE8; Escherichia coli K-12 purN; Arabidopsis thaliana PUR3; Bacillus subtilis subsp. subtilis str. 168 purN]
   note: natural substrates
   ids: KEGG R00315; MetaCyc ACETATEKIN-RXN; SABIO-RK 71; BRENDA BR47820
8. ATP + acetate + CoA = AMP + diphosphate + acetyl-CoA
   enzyme: acetate-CoA ligase (EC 6.2.1.1) [Homo sapiens ACSS1, ACSS2, ACSS3, DIP2A; Mus musculus Acss1, Acss2, Acss3, Dip2a; Saccharomyces cerevisiae S288C ACS1, ACS2; Escherichia coli K-12 acs; Arabidopsis thaliana ACS, AAE7; Bacillus subtilis subsp. subtilis str. 168 acsA]; propionate-CoA ligase (EC 6.2.1.17) [Homo sapiens ACSS1, ACSS2, ACSM3, ACSS3; Mus musculus Acss1, Acss2, Acsm3, Acss3; Escherichia coli K-12 prpE]; 3-hydroxypropionyl-CoA synthase (EC 6.2.1.36)
   note: two-step reaction (see R00316+R00236); natural substrates
   ids: KEGG R00235; MetaCyc ACETATE--COA-LIGASE-RXN; SABIO-RK 179; BRENDA BR60
9. acetyl phosphate + H2O = acetate + phosphate
   enzyme: acid phosphatase (EC 3.1.3.2) [Homo sapiens ACP7, ACP5, ACP1, ACP2, ACP3; Mus musculus Acp7, Acp5, Acp1, Acp2, Acp3; Saccharomyces cerevisiae S288C PHO3, PHO5, PHO11, PHO12, DIA3, LTP1; Escherichia coli K-12 aphA; Arabidopsis thaliana PAP10, PAP11, PAP12, PAP13, PAP15, PAP17, PAP18, PAP19, PAP20, PAP21, PAP22, PAP23]; acylphosphatase (EC 3.6.1.7) [Homo sapiens ACYP1, ACYP2; Mus musculus Acyp1, Acyp2; Escherichia coli K-12 yccX; Bacillus subtilis subsp. subtilis str. 168 acyP]; P-type phospholipid transporter (EC 7.6.2.1) [Homo sapiens ABCA1, ABCA3, ABCA4, ABCA7, ABCA12, ATP10A, ATP10B, ATP10D, ATP11A, ATP11B, ATP11C, ATP8A1; Mus musculus Abca1, Abca3, Abca4, Abca12, Atp10a, Atp10b, Atp10d, Atp11a, Atp11b, Atp11c, Atp8a1, Atp8a2; Saccharomyces cerevisiae S288C DRS2, DNF2, DNF1, NEO1, DNF3; Arabidopsis thaliana ALA10, ALA11, ALA12, ALA1, ALA2, ALA3, ALA4, ALA5, ALA6, ALA7, ALA8, ALA9]
   note: natural substrates
   ids: KEGG R00317; SABIO-RK 535; BRENDA BS165360
Gene names in square brackets are Swiss-Prot proteins with that EC number.